ATM signaling pathway
Organism: Bos taurus. WikiPathways WP3221.
This pathway was inferred from Homo sapiens pathway WP2516 with a 97.0% conversion rate.
Classified as: altered apoptotic cell death pathway; aging pathway; altered DNA repair pathway; ataxia telangiectasia-mutated (ATM) signaling pathway

Ataxia-telangiectasia (A-T) is a highly pleiotropic, autosomal recessive disease that leads to multisystem defects and has an intricate cellular phenotype, all linked to the functional inactivation of a single gene. Extensive research on the phenotype and the recent discovery and cloning of the responsible gene point to a defect as a central biochemical locus which links several signal transduction pathways that operate under stress as well as in normal physiological conditions.

Ataxia is the first symptom in all patients and is predominantly truncal, first manifested in swaying of the head and trunk on standing and even sitting. Truncal ataxia precedes appendicular cerebellar disease. In the first years of life, certain manifestations are present such as dysarthria, muscular hypotonia, the slow initiation and performance of all voluntary movements, characteristic hypotonic facies and postures, and drooling. Dyssynergia and intention tremor of the upper extremities become a major feature after the fifth year of life. The tendon reflexes are diminished or lost, but may be normal or even hyperactive in the early stages. All these observations show a clear ataxia of cerebellar type, initially of station and gait, and later of intention. Early observations of brains from patients with A-T showed neurodegenerative changes, particularly in the Purkinje and granular cells of the cerebellum. Neuronal degeneration is also present in the brainstem, and dentate and olivary nuclei atrophy. Neuronal loss occurs in the substantial nigra and oculomotor nuclei, dorsal root ganglia, and degenerative changes are evident in spinal motor neurons, and dorsal root and sympathetic motor neurons. Moreover, multiple abnormalities in Purkinje cell development have been observed in an Atm-deficient mouse model. Misplaced Purkinje cells have been observed in both the granular and molecular cell layers. In addition, Purkinje cell dendrites tend to grow laterally instead of extending towards the surface of the cerebellum.

ATM (for Ataxia-telangiectasia mutated) has been located by restriction-fragment length polymorphism in the chromosome 11, location: 108,093,211-108,239,829. Interestingly, the site of ATM is the same or adjacent to the region occupied by CD3 (Antigen, Delta subunit), THY1 (T-Cell antigen), and NCAM (Cell Adhesion Molecule, Neural, 1) genes, all of which are members of the immunoglobulin-gene superfamily and consequently may be subject to the same defect that afflicts the T-cell receptor and immunoglobulin molecules in A-T. The ATM gene presents an open reading frame (ORF) of 9,165 kb cDNA and is constituted by 66 exons spread over 150 kb of genomic DNA which has a transcript of 12 kb. The ORF of this transcript predicts a 370-kDa protein composed of 3056 amino acids. Over 300 mutations have been found in A-T patients, distributed across the full length (150 kb of genomic DNA) of the ATM gene.

Sequence homology indicates that the atm gene product falls into a family of proteins that are related to the catalytic subunit of phosphatidylinositol 3-kinase (PI 3-kinase). This family includes TEL1, MEC1, TOR1, and TOR2 of the budding yeast Saccharomyces cerevisiae, RAD3 of the fission yeast Schizosaccharomyces pombe, and MEI-41 of Drosophila melanogaster. The mammalian family member most closely related to ATM is the ATR/FRP1 protein and, like its yeast homologs, it mediates cellular responses to unreplicated or damaged DNA. In humans the PI 3-kinase family includes the catalytic subunit of the DNA-dependent protein kinase (DNA-PKcs) and FRAP. These sequence homologies appear to reflect functional homology because many of the PI 3-kinase family members are involved in DNA repair, recombination and cell cycle control. Despite the resemblance to lipid kinases, members of this family, including ATM, possess a serine/threonine protein kinase activity, which is wortmannin sensitive.

ATM phosphoprotein is ubiquitously expressed and predominantly found in nuclei of proliferating cells, but subcellular fractionation and immunofluorescence revealed that 10-20% of the protein is present in cytoplasmic vesicles, including peroxisomes and endosomes and a prominent cytoplasmic fraction in mouse oocytes. ATM is endosome-bound in mouse neurons, suggesting molecular sorting of the protein occurs in the cytoplasm. In Purkinje cells, distribution of ATM protein is primarily in cytoplasm, and this may be related to the differentiation state of the cells. ATM mRNA is present in all human and mouse tissues. In situ hybridization shows that ATM mRNA is expressed throughout the whole mouse embryo. Furthermore, ATM has been associated with beta-adaptin in lymphoblast vesicles indicating that it may play a role in intracellular vesicle and/or protein transport mechanisms. No obvious nuclear localization signals have been detected in ATM. Neither an ectopically expressed N-terminal fragment of the protein nor a C-terminal fragment is capable of entering the nucleus.

How the pathway is wired:
- STRUCTURAL CHANGE OF CHROMATIN stimulates TP53BP1
- TP53BP1 stimulates ATM
- ATM stimulates BID2
- ATM stimulates ATM
- ATM stimulates RAD9A
- ATM stimulates ATF2
- ATM stimulates CREB1
- ATM stimulates AP3B2
- ATM stimulates MDM2
- ATM stimulates FANCD2
- ATM stimulates BRCA1
- ATM stimulates MDC1
- ATM stimulates TP53
- ATM stimulates CHEK2
- ATM stimulates CHEK1
- ATM stimulates BIKBA (NFKBIA)
- ATM stimulates ABL1
- BID2 leads to [Cell Cycle Checkpoint Activation] (dashed line)
- ATM stimulates SMC1A
- SMC1A is converted to [DNA Repair] (dashed line)
- RAD9A is converted to [Cell Cycle Checkpoint Activation] (dashed line)
- ATF2 stimulates H2AFX
- H2AFX is converted to [DNA Repair] (dashed line)
- CREB1 is converted to Cell Survival (dashed line)
- AP3B2 is converted to Synaptic Vesicle Transport (dashed line)
- MDM2 stimulates TP53
- TP53 is converted to [Apoptosis] (dashed line)
- TP53 is converted to [Senescence] (dashed line)
- TP53 stimulates GADD45A
- TP53 stimulates CDKN1A
- TP53 inhibits CCNB1
- TP53 inhibits CDK1
- GADD45A inhibits CDK1
- CDK1 leads to [G2/M Checkpoint Arrest] (dashed line)
- CDKN1A inhibits CDK1
- CDKN1A inhibits CCNE1:CDK2 complex
- CCNE1:CDK2 complex leads to [G1/S Checkpoint Arrest] (dashed line)
- CCNB1 stimulates CDK1
- FANCD2 is converted to [S Phase Arrest] (dashed line)
- BRCA1 is converted to [DNA Repair] (dashed line)
- MDC1 stimulates CHEK2
- CHEK2 stimulates TP53
- CHEK2 stimulates CDC25A
- CHEK2 stimulates MDM4
- CHEK2 stimulates CDC25C
- CDC25A inhibits CDK2
- CDK2 stimulates CDK2
- CDK2 is converted to [S Phase Progression] (dashed line)
- CDC25C inhibits CDK1
- CDK1 is converted to [G2/M Transition] (dashed line)
- CHEK1 stimulates PIDD1
- CHEK1 inhibits TLK1
- CHEK1 stimulates CDC25C
- PIDD1 inhibits NEMO:RIPK1 complex
- PIDD1 stimulates NEMO:RIPK1 complex
- PIDD1 stimulates CRADD
- NEMO:RIPK1 complex leads to Cell Survival (dashed line)
- CRADD stimulates CASP2
- CASP2 leads to [Cell Death] (dashed line)
- TLK1 is converted to [S Phase Progression] (dashed line)
- BIKBA (NFKBIA) is converted to [NF kappa B Pathway] (dashed line)
- ABL1 stimulates MAPK9
- ABL1 stimulates TP73
- ABL1 stimulates RAD51
- MAPK9 stimulates JUN
- JUN is converted to Cell Survival (dashed line)
- TP73 is converted to [Apoptosis] (dashed line)
- RAD51 is converted to ([DNA Repair], [Recombination]) (dashed line)
- [DNA DAMAGE] stimulates ATM
- RAD50:MRE11A:NBN complex stimulates MRE11A:NBN:RAD50 complex
- RAD50:MRE11A:NBN complex stimulates ATM
- ATM -- ATM
- MDM4:MDM2 complex is converted to MDMX Ubiquitination & Degradation (dashed line)

Members (39): CHEK2, CDC25A, CCNB1, GADD45A, CREB1, CDKN1A, TP73, CDC25C, SMC1A, AP3B2, CDK1, ATM, H2AFX, RAD9A, PIDD1, RAD51, TLK1, NFKBIA, RIPK1, CCNE1, ABL1, CHEK1, BRCA1, MAPK9, FANCD2, MDM4, TP53, MDM2, CDK2, MDC1, CRADD, CASP2, ATF2, BID, JUN, TP53BP1, MRE11, NBN, RAD50

Linked pathways: DNA Repair; Apoptosis; G2/M Transition; Cell Death; Senescence; S Phase Arrest; NF kappa B Pathway; G2/M Checkpoint Arrest; S Phase Progression; G1/S Checkpoint Arrest; Cell Cycle Checkpoint Activation; DNA DAMAGE; Recombination
Diagram labels: IR Radiation; MRN Complex; Inactive Dimer
Literature for components:
- CHEK2: PMID 21034966, 19230643, 18796370, 18508566, 18075314, 16998506, 16314342
- CCNB1: PMID 22084390, 16397206, 11089869, 10582242, 8948422
- GADD45A: PMID 22150313, 18760377, 17611403, 15603758, 12214253, 12171872
- CREB1: PMID 2142119
- CDKN1A: PMID 21593588, 21722344, 9418909, 8939883, 10037143, 10362249
- TP73: PMID 21903324, 21391908, 17626635, 15254416, 11859406, 11595834
- NEMO: PMID 21187855, 22435563
- CDC25C: PMID 22263797, 19364923, 19075564, 19075563, 16682204, 12963843
- SMC1A: PMID 23638217
- [Apoptosis]: PMID 7787878, 7587079, 7948950, 7672812, 7606818, 7554031, 8533012, 8533157, 10887490, 8617251
- [G2/M Transition]: PMID 18368919
- CDK1: PMID 19683496, 20465793, 18497029, 17581279, 14593728, 12045216
- ATM: PMID 9735376, 9363685, 11665719, 10673629, 9108147, 8782982
- H2AFX: PMID 22704343, 20493860, 19707781, 18804552, 17622968, 12963833
- RAD9A: PMID 23788429, 20305300
- PIDD1: PMID 22854598, 23238565, 22980457, 17151078, 16360037, 16360026
- RAD51: PMID 21807066, 18243065, 16398215, 15902993, 15723711, 15670890, 14599770, 10526213, 9466696
- TLK1: PMID 18940270, 12660173, 10092119
- CDK1: PMID 21535261, 2147521, 1535095, 16258277, 12726855
- BIKBA (NFKBIA): PMID 10340377, 8666399
- RIPK1: PMID 22038529, 20354226, 17301840
- CCNE1: PMID 15147722, 15082921
- ABL1: PMID 22761618, 15865930, 15686624, 10713716
- CHEK1: PMID 21034966, 20813042, 20023404, 19400965, 18424430, 15483403
- BRCA1: PMID 23802008, 23747889, 23519070, 23388117, 23200932, 22991823, 22522501
- MAPK9: PMID 15496581, 9681884
- [Cell Death]: PMID 9261102, 11832478, 20158568
- FANCD2: PMID 22160080, 19686080, 21089513, 18047734, 16115458, 15136767
- [Senescence]: PMID 23425920, 23296650, 22588366, 22265392, 22073591, 19586837, 19181515
- MDM4: PMID 23303139, 23150759, 23002429, 22410433, 17251377, 16082221, 21541195
- TP53: PMID 22911014, 23717325, 23416979, 23263379
- MDM2: PMID 15254433, 15254415, 23308042, 23208375, 23150753, 20679392
- CDK2: PMID 20445224, 16258277, 12726855, 12214244, 8301538, 1653904
- MDC1: PMID 21326949, 23554604, 20224865, 16101442
- CRADD: PMID 22515271, 19582216, 19125251, 16183742, 15947787, 8985253
- [NF kappa B Pathway]: PMID 22435563, 22435546, 22435545, 21196225
- CASP2: PMID 23808152, 22075987, 20158568, 20061149, 19890334, 19581929, 19023332, 15865942, 12655298
- ATF2: PMID 22260696, 18677098, 17935492
- [DNA Repair]: PMID 22743550, 21737170, 21329706, 20004154, 7488937
- BID2: PMID 12207176, 16582605
- TP53BP1: PMID 16024119
- [Cell Cycle Checkpoint Activation]: PMID 22083606, 21963855, 20515729, 20006736, 16903208
- [DNA DAMAGE]: PMID 23721719, 23239948, 23070009, 22844074
References:
- Smith J et al. (2010) The ATM-Chk2 and ATR-Chk1 pathways in DNA damage signaling and cancer. Adv Cancer Res. PMID 21034966
- Reinhardt HC et al. (2009) Kinases that control the cell cycle in response to DNA damage: Chk1, Chk2, and MK2. Curr Opin Cell Biol. PMID 19230643
- Perona R et al. (2008) Role of CHK2 in cancer development. Clin Transl Oncol. PMID 18796370
- Chen Y et al. (2008) The multiple checkpoint functions of CHK1 and CHK2 in maintenance of genome stability. Front Biosci. PMID 18508566
- Heideker J et al. (2007) Phosphatases, DNA damage checkpoints and checkpoint deactivation. Cell Cycle. PMID 18075314
- Nevanlinna H et al. (2006) The CHEK2 gene and inherited breast cancer susceptibility. Oncogene. PMID 16998506
- Niida H et al. (2006) DNA damage checkpoints in mammals. Mutagenesis. PMID 16314342
- Kronja I et al. (2011) Translational regulation of the cell cycle: when, where, how and why? Philos Trans R Soc Lond B Biol Sci. PMID 22084390
- Egloff AM et al. (2006) Cyclin B1 and other cyclins as tumor antigens in immunosurveillance and immunotherapy of cancer. Cancer Res. PMID 16397206
- Ito M (2000) Factors controlling cyclin B expression. Plant Mol Biol. PMID 11089869
- Hershko A (1999) Mechanisms and regulation of the degradation of cyclin B. Philos Trans R Soc Lond B Biol Sci. PMID 10582242
- Pines J (1995) Cyclins and cyclin-dependent kinases: a biochemical view. Biochem J. PMID 8948422
- Liebermann DA et al. (2011) Gadd45 stress sensors in malignancy and leukemia. Crit Rev Oncog. PMID 22150313
- Rosemary Siafakas A et al. (2009) Growth arrest and DNA damage-45 alpha (GADD45alpha). Int J Biochem Cell Biol. PMID 18760377
- Marignol L et al. (2007) Radiation to control transgene expression in tumors. Cancer Biol Ther. PMID 17611403
- Zhan Q (2005) Gadd45a, a p53- and BRCA1-regulated stress protein, in cellular response to DNA damage. Mutat Res. PMID 15603758
- Hollander MC et al. (2002) Genomic instability, centrosome amplification, cell cycle checkpoints and Gadd45a. Oncogene. PMID 12214253
- Hildesheim J et al. (2002) Gadd45a: an elusive yet attractive candidate gene in pancreatic cancer. Clin Cancer Res. PMID 12171872
- Taylor AK et al. (1990) Assignment of the human gene for CREB1 to chromosome 2q32.3-q34. Genomics. PMID 2142119
- Cornils H et al. (2011) Downstream of human NDR kinases: impacting on c-myc and p21 protein stability to control cell cycle progression. Cell Cycle. PMID 21593588
- Arthur LM et al. (2011) The role of p21 in regulating mammalian regeneration. Stem Cell Res Ther. PMID 21722344
- Niculescu AB 3rd et al. (1998) Effects of p21(Cip1/Waf1) at both the G1/S and the G2/M cell cycle transitions: pRb is a critical determinant in blocking DNA replication and in preventing endoreduplication. Mol Cell Biol. PMID 9418909
- Tchou WW et al. (1996) Novel form of p21(WAF1/CIP1/SDI1) protein in phorbol ester-induced G2/M arrest. J Biol Chem. PMID 8939883
- Barboule N et al. (1999) Involvement of p21 in the PKC-induced regulation of the G2/M cell cycle transition. FEBS Lett. PMID 10037143
- Fang L et al. (1999) p21Waf1/Cip1/Sdi1 induces permanent growth arrest with markers of replicative senescence in human tumor cells lacking functional p53. Oncogene. PMID 10362249
- Maas AM et al. (2013) Targeting p73 in cancer. Cancer Lett. PMID 21903324
- Bisso A et al. (2011) p73 as a pharmaceutical target for cancer therapy. Curr Pharm Des. PMID 21391908
- Castellino RC et al. (2007) Overexpressed TP73 induces apoptosis in medulloblastoma. BMC Cancer. PMID 17626635
- Blandino G et al. (2004) p73 and p63: why do we still need them? Cell Cycle. PMID 15254416
- Stiewe T et al. (2002) Role of p73 in malignancy: tumor suppressor or oncogene? Cell Death Differ. PMID 11859406
- Stiewe T et al. (2001) p73 in apoptosis. Apoptosis. PMID 11595834
- Miyamoto S (2011) Nuclear initiated NF-kB signaling: NEMO and ATM take center stage. Cell Res. PMID 21187855
- McCool KW et al. (2012) DNA damage-dependent NF-kB activation: NEMO turns nuclear signaling inside out. Immunol Rev. PMID 22435563
- Shen T et al. (2012) The role of Cdc25A in the regulation of cell proliferation and apoptosis. Anticancer Agents Med Chem. PMID 22263797
- Lindqvist A et al. (2009) The decision to enter mitosis: feedback and redundancy in the mitotic entry network. J Cell Biol. PMID 19364923
- Fernandez-Vidal A et al. (2008) CDC25A: a rebel within the CDC25 phosphatases family? Anticancer Agents Med Chem. PMID 19075564
- Aressy B et al. (2008) Cell cycle control by the CDC25 phosphatases. Anticancer Agents Med Chem. PMID 19075563
- Karlsson-Rosenthal C et al. (2006) Cdc25: mechanisms of checkpoint inhibition and recovery. Trends Cell Biol. PMID 16682204
- Neely KE et al. (2003) Cdc25A regulation: to destroy or not to destroy--is that the only question? Cell Cycle. PMID 12963843
- Ma Z et al. (2013) Knocking down SMC1A inhibits growth and leads to G2/M arrest in human glioma cells. Int J Clin Exp Pathol. PMID 23638217
- Chiarugi V et al. (1994) Apoptosis and the cell cycle. Cell Mol Biol Res. PMID 7787878
- Canman CE et al. (1994) DNA damage responses: p53 induction, cell cycle perturbations, and apoptosis. Cold Spring Harb Symp Quant Biol. PMID 7587079
- Oren M (1994) Relationship of p53 to the control of apoptotic cell death. Semin Cancer Biol. PMID 7948950
- Leonard CJ et al. (1995) The role of p53 in cell-cycle control and apoptosis: implications for cancer. Important Adv Oncol. PMID 7672812
- Kastan MB et al. (1995) P53, cell cycle control and apoptosis: implications for cancer. Cancer Metastasis Rev. PMID 7606818
- Lee JM et al. (1995) Apoptosis, cancer and the p53 tumour suppressor gene. Cancer Metastasis Rev. PMID 7554031
- Gotz C et al. (1996) p53: DNA damage, DNA repair, and apoptosis. Rev Physiol Biochem Pharmacol. PMID 8533012
- Enoch T et al. (1995) Cellular responses to DNA damage: cell-cycle checkpoints, apoptosis and the roles of p53 and ATM. Trends Biochem Sci. PMID 8533157
- Barnes DM et al. (1996) P53, apoptosis, and breast cancer. J Mammary Gland Biol Neoplasia. PMID 10887490
- Hale AJ et al. (1996) Apoptosis: molecular regulation of cell death. Eur J Biochem. PMID 8617251
- Francis D (2008) The G2/M transition in eukaryotes. SEB Exp Biol Ser. PMID 18368919
- Johnson N et al. (2009) Cdk1 participates in BRCA1-dependent S phase checkpoint control in response to DNA damage. Mol Cell. PMID 19683496
- Enserink JM et al. (2010) An overview of Cdk1-controlled targets and processes. Cell Div. PMID 20465793
- Salaun P et al. (2008) Cdk1, Plks, Auroras, and Neks: the mitotic bodyguards. Adv Exp Med Biol. PMID 18497029
- Wolf F et al. (2007) '... The end of the beginning': cdk1 thresholds and exit from mitosis. Cell Cycle. PMID 17581279
- Porter LA et al. (2003) Cyclin B1 and CDK1: nuclear localization and upstream regulators. Prog Cell Cycle Res. PMID 14593728
- Doree M et al. (2002) From Cdc2 to Cdk1: when did the cell cycle kinase join its cyclin partner? J Cell Sci. PMID 12045216
- Rotman G et al. (1998) ATM: from gene to function. Hum Mol Genet. PMID 9735376
- Rotman G et al. (1997) Ataxia-telangiectasia: is ATM a sensor of oxidative damage and stress? Bioessays. PMID 9363685
- Shiloh Y et al. (2001) ATM: genome stability, neuronal development, and cancer cross paths. Adv Cancer Res. PMID 11665719
- Bay JO et al. (2000) [Role of the ATM gene in genetic predisposition to cancer]. Bull Cancer. PMID 10673629
- Savitsky K et al. (1997) Ataxia-telangiectasia: structural diversity of untranslated sequences suggests complex post-transcriptional regulation of ATM gene expression. Nucleic Acids Res. PMID 9108147
- Heintz N (1996) Ataxia telangiectasia: cell signaling, cell death and the cell cycle. Curr Opin Neurol. PMID 8782982
- Firsanov DV et al. (2011) H2AX phosphorylation at the sites of DNA double-strand breaks in cultivated mammalian cells and tissues. Clin Epigenetics. PMID 22704343
- Yuan J et al. (2010) Focus on histone variant H2AX: to be or not to be. FEBS Lett. PMID 20493860
- Dickey JS et al. (2009) H2AX: functional roles and potential applications. Chromosoma. PMID 19707781
- Srivastava N et al. (2009) Role of H2AX in DNA damage response and human cancers. Mutat Res. PMID 18804552
- Tanaka T et al. (2007) Cytometry of ATM activation and histone H2AX phosphorylation to estimate extent of DNA damage induced by exogenous agents. Cytometry A. PMID 17622968
- Fernandez-Capetillo O et al. (2003) Focusing on foci: H2AX and the recruitment of DNA-damage response factors. Cell Cycle. PMID 12963833
- Vasileva A et al. (2013) The DNA damage checkpoint protein RAD9A is essential for male meiosis in the mouse. J Cell Sci. PMID 23788429
- Greer Card DA et al. (2010) Rad9A is required for G2 decatenation checkpoint and to prevent endoreduplication in response to topoisomerase II inhibition. J Biol Chem. PMID 20305300
- Ando K et al. (2012) PIDD death-domain phosphorylation by ATM controls prodeath versus prosurvival PIDDosome signaling. Mol Cell. PMID 22854598
- Bock FJ et al. (2013) Loss of PIDD limits NF-kB activation and cytokine production but not cell survival or transformation after DNA damage. Cell Death Differ. PMID 23238565
- McCoy F et al. (2012) Janus-faced PIDD: a sensor for DNA damage-induced cell death or survival? Mol Cell. PMID 22980457
- Wu D et al. (2007) PIDD: database for Protein Inter-atomic Distance Distributions. Nucleic Acids Res. PMID 17151078
- Janssens S et al. (2005) PIDD mediates NF-kappaB activation in response to DNA damage. Cell. PMID 16360037
- Wu ZH et al. (2005) PIDD: a switch hitter. Cell. PMID 16360026
- Nagathihalli NS et al. (2011) RAD51 as a potential biomarker and therapeutic target for pancreatic cancer. Biochim Biophys Acta. PMID 21807066
- Klein HL (2008) The consequences of Rad51 overexpression for normal and tumor cells. DNA Repair (Amst). PMID 18243065
- Hasselbach L et al. (2005) Characterisation of the promoter region of the human DNA-repair gene Rad51. Eur J Gynaecol Oncol. PMID 16398215
- Kawabata M et al. (2005) Role of recA/RAD51 family proteins in mammals. Acta Med Okayama. PMID 15902993
- Thacker J (2005) The RAD51 gene family, genetic instability and cancer. Cancer Lett. PMID 15723711
- Richardson C (2005) RAD51, genomic stability, and tumorigenesis. Cancer Lett. PMID 15670890
- Henning W et al. (2003) Homologous recombination and cell cycle checkpoints: Rad51 in tumour progression and therapy resistance. Toxicology. PMID 14599770
- Shinohara A et al. (1999) Rad51/RecA protein families and the associated proteins in eukaryotes. Mutat Res. PMID 10526213
- Vispe S et al. (1997) Mammalian Rad51 protein: a RecA homologue with pleiotropic functions. Biochimie. PMID 9466696
- Sunavala-Dossabhoy G et al. (2009) Tousled homolog, TLK1, binds and phosphorylates Rad9; TLK1 acts as a molecular chaperone in DNA repair. DNA Repair (Amst). PMID 18940270
- Groth A et al. (2003) Human Tousled like kinases are targeted by an ATM- and Chk1-dependent DNA damage checkpoint. EMBO J. PMID 12660173
- Shalom S et al. (1999) Tlk, a novel evolutionarily conserved murine serine threonine kinase, encodes multiple testis transcripts. Mol Reprod Dev. PMID 10092119
- Hu X et al. (2011) Cdc2: a monopotent or pluripotent CDK? Cell Prolif. PMID 21535261
- Draetta G (1990) Cell cycle control in eukaryotes: molecular mechanisms of cdc2 activation. Trends Biochem Sci. PMID 2147521
- Yasuda H (1992) [Regulation of cell cycle by cdc2 kinase in mammalian cells]. Seikagaku. PMID 1535095
- Kaldis P et al. (2005) Cell cycle sibling rivalry: Cdc2 vs. Cdk2. Cell Cycle. PMID 16258277
- Hinds PW (2003) Cdk2 dethroned as master of S phase entry. Cancer Cell. PMID 12726855
- Cabannes E et al. (1999) Mutations in the IkBa gene in Hodgkin's disease suggest a tumour suppressor role for IkappaBalpha. Oncogene. PMID 10340377
- Ito CY et al. (1995) Structure and evolution of the human IKBA gene. Genomics. PMID 8666399
- Zhang J et al. (2011) RIP1-mediated regulation of lymphocyte survival and death responses. Immunol Res. PMID 22038529
- Vandenabeele P et al. (2010) The role of the kinases RIP1 and RIP3 in TNF-induced necrosis. Sci Signal. PMID 20354226
- Festjens N et al. (2007) RIP1, a kinase on the crossroads of a cell's decision to live or die. Cell Death Differ. PMID 17301840
- Moroy T et al. (2004) Cyclin E. Int J Biochem Cell Biol. PMID 15147722
- Sutherland RL et al. (2004) Cyclins and breast cancer. J Mammary Gland Biol Neoplasia. PMID 15082921
- Gonfloni S et al. (2012) Oxidative Stress, DNA Damage, and c-Abl Signaling: At the Crossroad in Neurodegenerative Diseases? Int J Cell Biol. PMID 22761618
- Levav-Cohen Y et al. (2005) C-Abl as a modulator of p53. Biochem Biophys Res Commun. PMID 15865930
- Shaul Y et al. (2005) Role of c-Abl in the DNA damage stress response. Cell Res. PMID 15686624
- Shaul Y (2000) c-Abl: activation and nuclear targets. Cell Death Differ. PMID 10713716
- Meuth M (2010) Chk1 suppressed cell death. Cell Div. PMID 20813042
- Merry C et al. (2010) Targeting the checkpoint kinase Chk1 in cancer therapy. Cell Cycle. PMID 20023404
- Tapia-Alveal C et al. (2009) Regulation of chk1. Cell Div. PMID 19400965
- Enders GH (2008) Expanded roles for Chk1 in genome maintenance. J Biol Chem. PMID 18424430
- Lam MH et al. (2004) Chk1 versus Cdc25: chking one's levels of cellular proliferation. Cell Cycle. PMID 15483403
- Rosen EM (2013) BRCA1 in the DNA damage response and at telomeres. Front Genet. PMID 23802008
- Filippini1 SE et al. (2013) Breast cancer genes: beyond BRCA1 and BRCA2. Front Biosci. PMID 23747889
- Oluwagbemiga LA et al. (2012) Seventeen years after BRCA1: what is the BRCA mutation status of the breast cancer patients in Africa? - a systematic review. Springerplus. PMID 23519070
- Zhang J (2013) The role of BRCA1 in homologous recombination repair in response to replication stress: significance in tumorigenesis and cancer therapy. Cell Biosci. PMID 23388117
- Caestecker KW et al. (2013) The role of BRCA1 in DNA double-strand repair: past and present. Exp Cell Res. PMID 23200932
- Sedukhina A et al. (2012) [BRCA1 and DNA damage response]. Seikagaku. PMID 22991823
- Castro E et al. (2012) The role of BRCA1 and BRCA2 in prostate cancer. Asian J Androl. PMID 22522501
- Nishina H et al. (2004) Physiological roles of SAPK/JNK signaling pathway. J Biochem. PMID 15496581
- Verheij M et al. (1998) The role of the stress-activated protein kinase (SAPK/JNK) signaling pathway in radiation-induced apoptosis. Radiother Oncol. PMID 9681884
- Li H et al. (1997) Activation of caspase-2 in apoptosis. J Biol Chem. PMID 9261102
- Guo Y et al. (2002) Caspase-2 induces apoptosis by releasing proapoptotic proteins from mitochondria. J Biol Chem. PMID 11832478
- Bouchier-Hayes L (2010) The role of caspase-2 in stress-induced apoptosis. J Cell Mol Med. PMID 20158568
- Soulier J (2011) Fanconi anemia. Hematology Am Soc Hematol Educ Program. PMID 22160080
- Moldovan GL et al. (2009) How the fanconi anemia pathway guards the genome. Annu Rev Genet. PMID 19686080
- Matsushita N et al. (2009) [Fanconi anemia and DNA-damage response network]. Tanpakushitsu Kakusan Koso. PMID 21089513
- Jacquemont C et al. (2007) The Fanconi anemia pathway and ubiquitin. BMC Biochem. PMID 18047734
- Papadopoulo D et al. (2005) [Fanconi anemia: genes and function(s) revisited]. Med Sci (Paris). PMID 16115458
- Pichierri P et al. (2004) Fanconi anemia proteins and the s phase checkpoint. Cell Cycle. PMID 15136767
- McCubrey J et al. (2012) Recent discoveries in the cycling, growing and aging of the p53 field. Aging (Albany NY). PMID 23425920
- Qian Y et al. (2013) Senescence regulation by the p53 protein family. Methods Mol Biol. PMID 23296650
- Sahin E et al. (2012) Axis of ageing: telomeres, p53 and mitochondria. Nat Rev Mol Cell Biol. PMID 22588366
- Reinhardt HC et al. (2012) The p53 network: cellular and systemic DNA damage responses in aging and cancer. Trends Genet. PMID 22265392
- Tanaka T (2011) [Mechanisms of cellular senescence by tumor suppressor p53]. Nihon Rinsho. PMID 22073591
- Zhang XF et al. (2009) [Aging or tumor: the crosstalk between telomerase and p53]. Yi Chuan. PMID 19586837
- Evan GI et al. (2009) Cellular senescence: hot or what? Curr Opin Genet Dev. PMID 19181515
- Wade M et al. (2013) MDM2, MDMX and p53 in oncogenesis and cancer therapy. Nat Rev Cancer. PMID 23303139
- Biderman L et al. (2012) Mdm2 and MdmX as Regulators of Gene Expression. Genes Cancer. PMID 23150759
- Shadfan M et al. (2012) MDM2 and MDMX: Alone and together in regulation of p53. Transl Cancer Res. PMID 23002429
- Pei D et al. (2012) Regulation of p53: a collaboration between Mdm2 and Mdmx. Oncotarget. PMID 22410433
- Marine JC et al. (2007) MDMX: from bench to bedside. J Cell Sci. PMID 17251377
- Meulmeester E et al. (2005) ATM-mediated phosphorylations inhibit Mdmx/Mdm2 stabilization by HAUSP in favor of p53 activation. Cell Cycle. PMID 16082221
- Lenos K et al. (2011) Functions of MDMX in the modulation of the p53-response. J Biomed Biotechnol. PMID 21541195
- Mirzayans R et al. (2012) New insights into p53 signaling and cancer cell response to DNA damage: implications for cancer therapy. J Biomed Biotechnol. PMID 22911014
- Shahbazi J et al. (2013) Tumor Protein 53-Induced Nuclear Protein 1 Enhances p53 Function and Represses Tumorigenesis. Front Genet. PMID 23717325
- Rufini A et al. (2013) Senescence and aging: the critical roles of p53. Oncogene. PMID 23416979
- Muller PA et al. (2013) p53 mutations in cancer. Nat Cell Biol. PMID 23263379
- Marine JC et al. (2004) Mdmx and Mdm2: brothers in arms? Cell Cycle. PMID 15254433
- Brooks CL et al. (2004) Dynamics in the p53-Mdm2 ubiquitination pathway. Cell Cycle. PMID 15254415
- Thomasova D et al. (2012) p53-independent roles of MDM2 in NF-kB signaling: implications for cancer therapy, wound healing, and autoimmune diseases. Neoplasia. PMID 23308042
- Lehman JA et al. (2012) Integration of DNA damage and repair with murine double-minute 2 (mdm2) in tumorigenesis. Int J Mol Sci. PMID 23208375
- Hu W et al. (2012) The Regulation of Multiple p53 Stress Responses is Mediated through MDM2. Genes Cancer. PMID 23150753
- Manfredi JJ (2010) The Mdm2-p53 relationship evolves: Mdm2 swings both ways as an oncogene and a tumor suppressor. Genes Dev. PMID 20679392
- Hydbring P et al. (2010) Cdk2: a key regulator of the senescence control function of Myc. Aging (Albany NY). PMID 20445224
- Hinchcliffe EH et al. (2002) Two for two: Cdk2 and its role in centrosome doubling. Oncogene. PMID 12214244
- Yasuda H et al. (1993) [The characterization of human cdc2 kinase and CDK2]. Yakugaku Zasshi. PMID 8301538
- Tsai LH et al. (1991) Isolation of the human cdk2 gene that encodes the cyclin A- and adenovirus E1A-associated p33 kinase. Nature. PMID 1653904
- Coster G et al. (2010) The cellular response to DNA damage: a focus on MDC1 and its interacting proteins. Nucleus. PMID 21326949
- Pinder JB et al. (2013) Reading, writing, and repair: the role of ubiquitin and the ubiquitin-like proteins in DNA damage signaling and repair. Front Genet. PMID 23554604
- Jungmichel S et al. (2010) MDC1: The art of keeping things in focus. Chromosoma. PMID 20224865
- Pommier Y et al. (2005) Targeting chk2 kinase: molecular interaction maps and therapeutic rationale. Curr Pharm Des. PMID 16101442
- Ribe EM et al. (2012) Neuronal caspase 2 activity and function requires RAIDD, but not PIDD. Biochem J. PMID 22515271
- Jang TH et al. (2009) Purification, crystallization and preliminary x-ray crystallographic studies of RAIDD Death-Domain (DD). Int J Mol Sci. PMID 19582216
- Yang C et al. (2009) RAIDD expression is impaired in multidrug resistant osteosarcoma cell lines. Cancer Chemother Pharmacol. PMID 19125251
- Berube C et al. (2005) Apoptosis caused by p53-induced protein with death domain (PIDD) depends on the death adapter protein RAIDD. Proc Natl Acad Sci U S A. PMID 16183742
- Wang Q et al. (2006) RAIDD is required for apoptosis of PC12 cells and sympathetic neurons induced by trophic factor withdrawal. Cell Death Differ. PMID 15947787
- Duan H et al. (1997) RAIDD is a new 'death' adaptor molecule. Nature. PMID 8985253
- Ghosh G et al. (2012) NF-kB regulation: lessons from structures. Immunol Rev. PMID 22435546
- Gilmore TD et al. (2012) NF-kB: where did it come from and why? Immunol Rev. PMID 22435545
- Chen W et al. (2011) NF-kappaB in lung cancer, a carcinogenesis mediator and a prevention and therapy target. Front Biosci. PMID 21196225
- (2013) [Caspase-2: what do we know today?]. Mol Biol (Mosk). PMID 23808152
- Bouchier-Hayes L et al. (2012) Caspase-2: the orphan caspase. Cell Death Differ. PMID 22075987
- Vakifahmetoglu-Norberg H et al. (2010) The unpredictable caspase-2: what can it do? Trends Cell Biol. PMID 20061149
- Kumar S (2009) Caspase 2 in apoptosis, the DNA damage response and tumour suppression: enigma no more? Nat Rev Cancer. PMID 19890334
- Krumschnabel G et al. (2009) Caspase-2: killer, savior and safeguard--emerging versatile roles for an ill-defined caspase. Oncogene. PMID 19581929
- Krumschnabel G et al. (2009) The enigma of caspase-2: the laymen's view. Cell Death Differ. PMID 19023332
- Zhivotovsky B et al. (2005) Caspase-2 function in response to DNA damage. Biochem Biophys Res Commun. PMID 15865942
- Troy CM et al. (2003) Caspase-2 redux. Cell Death Differ. PMID 12655298
- Gozdecka M et al. (2012) The roles of ATF2 (activating transcription factor 2) in tumorigenesis. Biochem Soc Trans. PMID 22260696
- Bhoumik A et al. (2008) ATF2: a transcription factor that elicits oncogenic or tumor suppressor activities. Cell Cycle. PMID 18677098
- Bhoumik A et al. (2007) ATF2 on the double - activating transcription factor and DNA damage response protein. Pigment Cell Res. PMID 17935492
- Thompson LH (2012) Recognition, signaling, and repair of DNA double-strand breaks produced by ionizing radiation in mammalian cells: the molecular choreography. Mutat Res. PMID 22743550
- Jeggo PA et al. (2011) The role of homologous recombination in radiation-induced double-strand break repair. Radiother Oncol. PMID 21737170
- Mladenov E et al. (2011) Induction and repair of DNA double strand breaks: the increasing spectrum of non-homologous end joining pathways. Mutat Res. PMID 21329706
- Gerlitz G (2010) HMGNs, DNA repair and cancer. Biochim Biophys Acta. PMID 20004154
- Liu VF et al. (1995) Cell cycle checkpoints and repair of ionizing radiation damage. Stem Cells. PMID 7488937
- Esposti MD (2002) The roles of Bid. Apoptosis. PMID 12207176
- Gross A (2006) BID as a double agent in cell life and death. Cell Cycle. PMID 16582605
- Zgheib O et al. (2005) ATM signaling and 53BP1. Radiother Oncol. PMID 16024119
- Finn K et al. (2012) Eukaryotic DNA damage checkpoint activation in response to double-strand breaks. Cell Mol Life Sci. PMID 22083606
- Medema RH et al. (2012) Checkpoint control and cancer. Oncogene. PMID 21963855
- Smits VA et al. (2010) Mechanisms of ATR-mediated checkpoint signalling. Front Biosci. PMID 20515729
- Warmerdam DO et al. (2010) Dealing with DNA damage: relationships between checkpoint and repair pathways. Mutat Res. PMID 20006736
- Yang XH et al. (2006) Checkpoint and coordinated cellular responses to DNA damage. Results Probl Cell Differ. PMID 16903208
- Goodarzi AA et al. (2013) The repair and signaling responses to DNA double-strand breaks. Adv Genet. PMID 23721719
- Marinoglou K (2012) The role of the DNA damage response kinase ataxia telangiectasia mutated in neuroprotection. Yale J Biol Med. PMID 23239948
- Nowsheen S et al. (2012) The intersection between DNA damage response and cell death pathways. Exp Oncol. PMID 23070009
- Maugeri-Sacca  M et al. (2012) DNA damage repair pathways in cancer stem cells. Mol Cancer Ther. PMID 22844074